# Airway epithelial cells
Organism: Homo sapiens
Source: PanglaoDB, cell type

Members (4):
- ADH7, AQP1, CDH1, SEC14L3